Compound: 3beta-[(Tetrahydro-2H-pyran-2-yl)oxy]androst-5-en-17beta-ol
KEGG compound C15345
Also called: Androst-5-ene-3beta,17beta-diol 3-tetrahydropyranyl ether

Properties
  Formula: C24H38O3
  Exact mass: 374.2821
  Mol weight: 374.56

Cross-references
  PubChem: 17396342
  ChEBI: 79847
  J-GLOBAL: J146.216D
